# Forchlorfenuron
KEGG compound C18604

Properties
* Formula: C12H10ClN3O
* Exact mass: 247.0512
* Mol weight: 247.68

Classification
* Pesticides > Pesticides > Plant growth regulators > Growth stimulators

Cross-references
* CAS: 68157-60-8
* PubChem: 124489278
* ChEBI: 81861
* PDB-CCD: 245[PDBj]
